Organism: Homo sapiens
Source: PhosphoSitePlus regulatory sites

Modified sites with a known effect (2):
- T150 phosphorylation: LQLKRRRtEEGPTLS | function: intracellular localization | PMID 20962082
- S208 phosphorylation: DYDHGSRsQESGYYD | function: intracellular localization | process: cell differentiation, inhibited; cell growth, induced | PMID 30194346

Protein: MATR3 (matrin 3)
Protein type: RNA processing; RNA-binding
UniProt: P43243
